T-box(Trp) - Chloroflexia
Chloroflexia, RegPrecise 3

Biological process: Amino acid metabolism
Effector: Trp-tRNA
Regulator family: RF00230
Regulator type: RNA regulatory element
Genomes: Herpetosiphon aurantiacus ATCC 23779 (1 genes); Chloroflexus aggregans DSM 9485 (1 genes); Roseiflexus sp. RS-1 (1 genes); Roseiflexus castenholzii DSM 13941 (1 genes); Chloroflexus sp. Y-400-fl (1 genes)

Regulated gene orthologs, most conserved first:
- trpB (Tryptophan synthase beta chain like (EC 4.2.1.20)): 4 of 5 genomes (Cagg_2123, RoseRS_1459, Rcas_2159, Chy400_1532)
- trpS (Tryptophanyl-tRNA synthetase (EC 6.1.1.2)): 1 of 5 genomes (Haur_0220)
